Curated chemical-gene interactions, Comparative Toxicogenomics Database
Organism: Mus musculus

Interactions in context:
- the compound inhibits the reaction [Imiquimod results in increased secretion of IL6 protein] (PMID 22916010)

Effects on cell and tissue processes:
- the compound results in decreased endosomal lumen acidification, in Bone Marrow, Dendritic Cells, Cells, Cultured (PMID 22916010)

Compound: concanamycin B (MeSH C036979)
